Pathway figure: Sirt3 deficiency induced down regulation of insulin degrading enzyme in comorbid Alzheimer’s disease with metabolic syndrome
Paper: Sirt3 deficiency induced down regulation of insulin degrading enzyme in comorbid Alzheimer’s disease with metabolic syndrome. Alpna Tyagi, et al. Sci Rep. 2022;12:19808. PMC9672095, F4
Candidate Homo sapiens genes, from OCR of the figure and alias matching: IDE, SNCA, LPL, LAP, INSR, APP, BPI, ACE, APC, MCU, MT-ATP6, ABO, TNF, WAPL
Candidate Mus musculus genes, from OCR of the figure and alias matching: Ide, Snca, Lpl, Insr, 106821731, App, Bpi, dm, ap, Ace, Apc, cy, Mcu, tor, Apo, mt-Atp6, Abo, Tnf, mic, Altre, Ad, Wapl

Caption: Pathway analysis: The differentially expressed genes (DEGs, 25,000) from wild type, Sirt3-/-, APP/PS1 and APP/PS1/Sirt3-/- mouse brain samples were uploaded into the DAVID database (https://david.ncifcrf.gov/) for KEGG-GO pathway enrichment analysis in APP/PS1/Sirt3-/- (comorbid-AD) mice. Enrichment analysis of KEGG revealed that DEGs were primarily involved in metabolic, inflammation, Alzheimer disease (AD) and insulin signaling pathways. A representative AD cascade pathway was obtained from KEGG Pathway Maps. For the functional annotation of differentially expressed genes, the web-based DAVID Bioinformatics Resources v 6.8 tool was used (https://david.ncifcrf.gov).
